Decrease, neural network maturation leads to Impairment, Learning and memory
Key event relationship 3659, AOP-Wiki
Upstream event: Decrease, neural network maturation
Downstream event: Impairment, Learning and memory

Part of:
- Decreased thyroid hormone levels in the brain regulated via transport, metabolism and TR activation leading to decreased cognition and motor function (AOP 610)